Reaction: 2 D-glucose + a protopanaxadiol-type ginsenoside with no glycosidic modification at position 3 = a protopanaxadiol-type ginsenoside with two glucosyl residues at position 3 + 2 H2O
Not balanced or not checked.
Compounds:
- D-glucose (MNXM1364061; chebi:4167), C6H12O6, charge 0, SMILES OC[C@H]1OC(O)[C@H](O)[C@@H](O)[C@@H]1O
- a protopanaxadiol-type ginsenoside with no glycosidic modification at position 3 (MNXM148006; metacycM:Protopanaxadiol-type-3OH-ginsenosides), C30H51O3*, charge 0, SMILES [*]O[C@@](C)(CCC=C(C)C)[C@H]1CC[C@]2(C)[C@@H]1[C@H](O)C[C@@H]1[C@@]3(C)CC[C@H](O)C(C)(C)[C@@H]3CC[C@]12C
- a protopanaxadiol-type ginsenoside with two glucosyl residues at position 3 (MNXM148008; metacycM:3GlcGlc-Protopanaxadiol-ginsenosides), C42H71O13*, charge 0, SMILES [*]O[C@@](C)(CCC=C(C)C)[C@H]1CC[C@]2(C)[C@@H]1[C@H](O)C[C@@H]1[C@@]3(C)CC[C@H](O[C@@H]4O[C@H](CO)[C@@H](O)[C@H](O)[C@H]4O[C@@H]4O[C@H](CO)[C@@H](O)[C@H](O)[C@H]4O)C(C)(C)[C@@H]3CC[C@]12C
- H2O (WATER; mnx:WATER), H2O, charge 0, SMILES [H]O[H]

The same reaction in each source database:
- MetaCyc: a protopanaxadiol-type ginsenoside with two glucosyl residues at position 3 + 2 H2O => a protopanaxadiol-type ginsenoside with no glycosidic modification at position 3 + 2 D-glucopyranose

Names: ginsenosidase type III; ginsenosidase type I
EC numbers: 3.2.1.191 (ginsenosidase type III); 3.2.1.193 (ginsenosidase type I); 3.2.1.z
Source identifiers: MetaCyc RXN-14602
MetaNetX MNXR118794
